MNXR172577: monodehydroascorbate reductase (NADH)

Reaction: 2,4,6-trinitrotoluene (MNXM1094296) + NADH (MNXM10) = Reduced 2,4,6-trinitrotoluene (MNXM168983) + NAD(+) (MNXM8)
Not balanced or not checked.
Compounds:
- 2,4,6-trinitrotoluene (MNXM1094296; chebi:46053), C7H5N3O6, charge 0, SMILES CC1=C([N+](=O)[O-])C=C([N+](=O)[O-])C=C1[N+](=O)[O-]
- NADH (MNXM10; chebi:57945), C21H27N7O14P2, charge -2, SMILES NC(=O)C1=CN([C@@H]2O[C@H](COP(=O)([O-])OP(=O)([O-])OC[C@H]3O[C@@H](N4C=NC5=C4N=CN=C5N)[C@H](O)[C@@H]3O)[C@@H](O)[C@H]2O)C=CC1
- Reduced 2,4,6-trinitrotoluene (MNXM168983; sabiorkM:21207)
- NAD(+) (MNXM8; chebi:57540), C21H26N7O14P2, charge -1, SMILES NC(=O)C1=CC=C[N+]([C@@H]2O[C@H](COP(=O)([O-])OP(=O)([O-])OC[C@H]3O[C@@H](N4C=NC5=C4N=CN=C5N)[C@H](O)[C@@H]3O)[C@@H](O)[C@H]2O)=C1
EC numbers: 1.6.5.4 (monodehydroascorbate reductase (NADH))

The same reaction in each source database:
- SABIO-RK 14749: NADH + H+ + 2,4,6-Trinitrotoluene = NAD+ + Reduced 2,4,6-trinitrotoluene
